ornithine-citrulline shuttle

Organism: Arabidopsis thaliana
Source: AraCyc PMN 17

Identifier: PWY-7060
Pathway class: Photosynthesis
Linked pathways: ammonia -> photorespiration I; CO2 -> Calvin-Benson-Bassham cycle; hydrogen carbonate -> photorespiration I
References: PMID 15273293, 19555410, 16143558

Summary:
In plants photorespiratory glycine oxidation in leaf mitochondria yields ammonia in large amounts. The excessive amount of cytotoxic ammonia inside mitochondria is refixed into glutamate in the chloroplasts [PMID 19555410] since the critical enzyme glutamate synthase (GOGAT) is exclusively located in the chloroplasts. However our knowledge about how ammonia is shuffled from mitochondria into chloroplasts is incomplete. The original thoughts are that ammonia itself is either actively or passively transported into chloroplasts and it is in the chloroplasts where ammonia is refixed. Two other proposals emerged since the discovery of a mitochondrial localized glutamine synthase which suggested that ammonia is refixed into glutamine within mitochondria [PMID 15273293] and transported, in the form of either glutamine [PMID 16143558] or citrulline [PMID 15273293, 8278506] into chloroplasts thereafter. In the form of citrulline, the ornithine-citrulline shuttle not only transfers ammonia from mitochondria to chloroplasts, it also simultaneously transfers one molecule of CO2 that is released from photorespiration back into chloroplasts for refixation. However, this proposed dual-functional shuttle comes with an energy cost. Comparing to the conventional proposal of direct ammonia transfer, it would consume two additional molecules of ATP. On the other hand, the glutamine-glutamate shuttle although only transfers ammonia would not cost any additional energy [PMID 16143558]. Up to date, there is not enough evidence to distinguish which one(s) of the three scenarios operate in vivo.

Reaction steps:
1. ammonium + L-glutamate + ATP => H+ + L-glutamine + ADP + phosphate (EC 6.3.1.2; GLUTAMINESYN-RXN)
   enzyme: glutamine synthetase, encoded by GLN1;2 (AT1G66200.3)
   enzyme: glutamate-ammonia ligase, encoded by GLN1;5 (AT1G48470); located in cytosol
2. 2 ATP + L-glutamine + hydrogen carbonate + H2O => L-glutamate + carbamoyl phosphate + 2 ADP + phosphate + 2 H+ (EC 6.3.5.5; CARBPSYN-RXN)
   no enzyme is linked to this step in the database
3. L-ornithine + carbamoyl phosphate <=> H+ + L-citrulline + phosphate (EC 2.1.3.3; ORNCARBAMTRANSFER-RXN)
   enzyme: ornithine carbamoyltransferase, gene not recorded; located in mitochondrion
   enzyme: ornithine carbamoyltransferase, encoded by OTC (AT1G75330); evidence: PMID 10561504. Note: The cDNA encoding for ornithine carbamoyltransferase (OTC) has been identified from a T-DNA-tagged mutant. This mutant is sensitive to ornithine which accumulates due to a partial loss of function of the mutant allele of the OTC gene. The OTC gene overlaps with another, unrelated gene (AUL1), one of the rare cases of gene convergence observed in Arabidopsis thaliana [PMID 10561504].
   follows step 8
4. L-citrulline [in] => L-citrulline [out] (TRANS-RXN-227)
   enzyme: arginine/citrulline exchanger, encoded by AT1G79900; located in mitochondrion
5. L-citrulline [in] => L-citrulline [out] (TRANS-RXN-228)
   no enzyme is linked to this step in the database
6. H+ + L-citrulline + phosphate <=> L-ornithine + carbamoyl phosphate (EC 2.1.3.3; RXN-13482)
   enzyme: ornithine carbamoyltransferase, gene not recorded; located in chloroplast
7. L-ornithine [in] => L-ornithine [out] (TRANS-RXN-229)
   no enzyme is linked to this step in the database
8. L-ornithine [in] => L-ornithine [out] (TRANS-RXN-230)
   enzyme: ornithine/ornithine exchanger, encoded by AT1G79900; located in mitochondrion
9. carbamoyl phosphate + ADP + H2O + H+ <=> ammonium + hydrogen carbonate + ATP (EC 2.7.2.2; CARBAMATE-KINASE-RXN)
   enzyme: carbamate kinase, gene not recorded; located in chloroplast
   follows step 6

Genes (8): GSR2, GLN1;5, OTC, BAC2, CARB, CARA, GS2, NodGS
